gambierone
Homo sapiens, Comparative Toxicogenomics Database, MeSH C000601927

Effects on cell and tissue processes:
- gambierone affects voltage-gated chloride channel activity, in HEK293 Cells (PMID 35026329)
- gambierone affects voltage-gated sodium channel activity, in HEK293 Cells (PMID 35026329)
